Bordbar2011_TissueSpecific-Myocyte_MetablicNetwork (BioModels MODEL1111070002): Lysine Degradation
Organism: Homo sapiens
8 reactions and 17 genes.

1. 3-hydroxyacyl-CoA dehydrogenase (acetoacetyl-CoA) mitochondrial, EC 1.1.1.35
   Acetoacetyl-CoA + H+ + NADH <-> (S)-3-Hydroxybutyryl-CoA + NAD+  (mitochondrion)
   Genes: (NM_000182.3 and NM_000183.1) or NM_001037811.2 or NM_004493.2 or NM_005327.2

2. 3-hydroxyacyl-CoA dehydratase (3-hydroxybutanoyl-CoA)
   (S)-3-Hydroxybutyryl-CoA <-> trans-But-2-enoyl-CoA + H2O  (mitochondrion)
   Genes: (NM_000182.3 and NM_000183.1) or NM_004092.2

3. glutaryl-CoA dehydrogenase, mitochondrial
   FAD + Glutaryl-CoA + H+ <-> trans-But-2-enoyl-CoA + CO2 + FADH2  (mitochondrion)
   Genes: NM_000159.2 or NM_013976.2

4. saccharopine dehydrogenase (NADP, L-lysine-forming), mitochondrial
   2-Oxoglutarate + H+ + L-Lysine + NADPH -> L-Saccharopine + H2O + NADP+  (mitochondrion)
   Genes: NM_005763.2

5. saccharopine dehydrogenase (NAD, L-glutamate-forming), mitochondrial
   L-Saccharopine + H2O + NAD+ <-> L-2-Aminoadipate 6-semialdehyde + L-Glutamate + H+ + NADH  (mitochondrion)
   Genes: NM_005763.2 or NM_016002.2

6. L-aminoadipate-semialdehyde dehydrogenase (NADH), mitochondrial, EC 1.2.1.31
   L-2-Aminoadipate 6-semialdehyde + H2O + NAD+ -> L-2-Aminoadipate + 2 H+ + NADH  (mitochondrion)
   Genes: NM_001182.2

7. 2-oxoadipate transaminase, mitochondrial
   L-2-Aminoadipate + 2-Oxoglutarate <-> 2-Oxoadipate + L-Glutamate  (mitochondrion)
   Genes: NM_016228.3 or NM_182662.1

8. 2-Oxoglutarate dehydrogenase complex, mitochondrial
   2-Oxoadipate + CoA + NAD+ -> CO2 + Glutaryl-CoA + NADH  (mitochondrion)
   Genes: (NM_000108.3 and NM_001933.3 and NM_001003941.1) or (NM_000108.3 and NM_001933.3 and NM_002541.2)

Genes: NM_001182.2, NM_000108.3, NM_001933.3, NM_001003941.1, NM_002541.2, NM_000182.3, NM_000183.1, NM_004092.2, NM_000159.2, NM_013976.2, NM_001037811.2, NM_004493.2, NM_005327.2, NM_016228.3, NM_182662.1, NM_005763.2, NM_016002.2